L-homocysteine biosynthesis in Stutzerimonas stutzeri (strain A1501) (Pseudomonas stutzeri)

Class: Amino-acid biosynthesis

Sub-pathway: L-homocysteine from S-adenosyl-L-homocysteine
Step 1 of 1: Adenosylhomocysteinase, gene ahcY (PST_3935), UniProt A4VRF7, EC 3.13.2.1
  S-adenosyl-L-homocysteine + H2O = L-homocysteine + adenosine [RHEA:21708]
  Cofactors: NAD(+)
  Location: Cytoplasm
  Evidence for the pathway: by sequence model
